MTURN
Type: protein
Organism: Homo sapiens
Identifier: Q8N3F0
Protein name: Maturin

Curated causal relations that act on it:
- CHUK (Inhibitor of nuclear factor kappa-B kinase subunit alpha) down-regulates the activity of MTURN by phosphorylation at Ser58 (GDNFHVWsESEDCLP).
  Evidence (PMID 28704656; in vitro): INKIT interacted with IKKα/β and TBK1/IKKɛ, impairing the recruitment and phosphorylation of p65 and IRF3. Viral infection induced IKK-mediated phosphorylation of INKIT at Ser58, resulting in its dissociation from the IKKs. Our findings thus uncover INKIT as a regulator of innate antiviral responses.
- IKK-complex (complex: IKBKB, CHUK, IKBKG) down-regulates the activity of MTURN by phosphorylation at Ser58 (GDNFHVWsESEDCLP).
  Evidence (PMID 28704656; Mus musculus, MEF cell): Here we report that viral infection induced upregulation of INKIT, an inhibitor for NF-κB and IRF3 that restricted innate antiviral responses by blocking phosphorylation of p65 and IRF3. Viral infection induced IKK-mediated phosphorylation of INKIT at Ser58, resulting in its dissociation from the IKKs. INKIT is associated with IKKα/β and TBK1/IKKɛ and inhibits the recruitment and phosphorylation of p65 and IRF3, respectively. IKKα and TBK1 phosphorylate INKIT at Ser58, which results in disassociation of INKIT from IKKα or TBK1 and thereby allows for the subsequent recruitment and phosphorylation of p65 and IRF3